SBML model, repository LucaSforza/sbml2sim: Signaling by EGFR in Cancer (part 2 of 3)

Organism: Homo sapiens
Annotated as: Reactome R-HSA-1643713

The pathway "Signaling by EGFR in Cancer" shows signaling by constitutively active EGFR cancer variants in the context of "Signaling by EGFR", allowing users to compare cancer events with the wild-type EGFR events. Red lines emphasize cancer related events and physical entities, while wild-type entities and events are shaded. Please refer to "Signaling by Ligand-Responsive EGFR Variants in Cancer", "Signaling by EGFRvIII in Cancer" and "Signaling by Overexpressed Wild-Type EGFR in Cancer" for detailed pathway summations.

3. EGFRvIII cancer variant does not bind EGF ligand: EGF [extracellular region] + EGFRvIII mutant:HSP90:CDC37 [plasma membrane] => (nothing)
   rate = k_forcat_reaction_5638137 * species_179863 * species_1248004
   Reactome R-HSA-5638137, DOID:162, PMID 11087732
   EGFRvIII mutant lacks the ligand binding domain and is therefore unable to bind EGFR ligands (Fernandes et al. 2001).
4. Inactivation of over-expressed wild type EGFR by Cetuximab recombinant antibody: EGFR [plasma membrane] + Cetuximab [extracellular region] => EGFR:Cetuximab [plasma membrane]
   rate = k_forcat_reaction_1248677 * species_179837 * species_1248673
   Reactome R-HSA-1248677, DOID:5520, DOID:5672, DOID:162, PMID 15269313, PMID 15837620, PMID 16314626
   Cetuximab binds to the extracellular domain of EGFR and blocks ligand binding, leading to receptor inactivation, internalization and degradation. Cetuximab is approved for combination therapy and monotherapy of metastatic colorectal cancer and advanced squamous cell carcinoma of head and neck in patients whose tumors over-express wild-type EGFR protein, usually due to amplification of EGFR gene.
5. Binding of CBL to ligand-responsive p-6Y-EGFR mutants: 2 CBL [cytosol] + Ligand-responsive p-6Y-EGFR mutant dimers [plasma membrane] => Ligand-responsive p-6Y-EGFR mutants:CBL [plasma membrane]
   rate = k_forcat_reaction_1225949 * species_112199^2 * species_1181062
   Reactome R-HSA-1225949, DOID:162, PMID 15284455, PMID 17699773, PMID 16849543, PMID 16969069, PMID 17372273, PMID 16187797
   CBL binds to phosphorylated tyrosine Y1069 (i.e. Y1045 in the mature protein) residue of EGFR cancer mutants. Phosphorylation of Y1045 (corresponding to Y1069 when counting from the first amino acid of the EGFR precursor, prior to cleavage of the 24-amino acid signal peptide at the N-terminus) has been directly demonstrated in the following EGFR cancer mutants: EGFR L858R mutant (Greulich et al. 2005, Choi et al. 2007); EGFR G719S mutant (Sordella et al. 2004, Greulich et al. 1005, Choi et al. 2007); EGFR L747_P753delinsS mutant (Sordella et al. 2004, Choi et al. 2007); EGFR L747_A750delinsP mutant (Greulich et al. 2005); EGFR L861Q mutant (Choi et al. 2007); EGFR A289V mutant (Lee et al. 2006); EGFR G598V mutant (Lee et al. 2006); EGFR R108K mutant (Lee et al. 2006); EGFR D770_N771insNPG
6. Covalent tyrosine kinase inhibitors bind and inactivate EGFR kinase domain mutant dimers resistant to non-covalent tyrosine kinase inhibitors: 2 Covalent EGFR tyrosine kinase inhibitors [cytosol] + Resistant ligand-responsive EGFR mutants [plasma membrane] => Resistant ligand-responsive EGFR mutants:Covalent EGFR TKIs [plasma membrane]
   rate = k_forcat_reaction_1220611 * species_1216522^2 * species_1220585
   Reactome R-HSA-1220611, DOID:162, PMID 20033049, PMID 20966921
   Covalent (irreversible) tyrosine kinase inhibitors (TKIs), pelitinib, WZ4002, HKI-272, canertinib and afatinib, form a covalent bond with the EGFR cysteine residue C397 and inhibit trans-autophosphorylation of mutants resistant to non-covalent TKIs. However, effective concentrations of covalent TKIs also inhibit wild type EGFR, resulting in severe side effects. Hence, covalent TKIs have not shown much promise as therapeutics.
7. Covalent tyrosine kinase inhibitors bind and inhibit wild-type EGF:EGFR dimers: EGF-like ligands:EGFR dimer [plasma membrane] + 2 Covalent EGFR tyrosine kinase inhibitors [cytosol] => EGF-like ligands:EGFR Dimer:Covalent EGFR TKIs [plasma membrane]
   rate = k_forcat_reaction_1225978 * species_9624420 * species_1216522^2
   Reactome R-HSA-1225978, DOID:162, PMID 20033049
   Covalent (irreversible) TKIs, pelitinib, WZ4002, HKI-272, canertinib and afatinib, inhibit the wild-type EGFR through formation of the covalent bond with the cysteine residue C397.
8. Binding of SHC1 to p-5Y-EGFRvIII: p-5Y-EGFRvIII mutant dimer [plasma membrane] + SHC1 [cytosol] => p-5Y-EGFRvIII:SHC1 [plasma membrane]
   rate = k_forcat_reaction_5637766 * species_1248654 * species_74680
   Reactome R-HSA-5637766, DOID:162, PMID 17372273, PMID 16969069, PMID 17646646
   SHC1 (Src homology 2 domain-containing transforming protein) is known to bind two phosphorylated tyrosine docking sites of EGFR: Y1148 and Y1173 (corresponding to Y1172 and Y1197 when counting from the first amino acid of EGFR precursor, before the cleavage of the 24-amino acid signal peptide at the N-terminus takes place). Phosphorylation of Y1173 tyrosine residue was directly demonstrated in EGFRvIII mutant (Han et al. 2006, Grandal et al. 2007) as well as the phosphorylation of Y1148 (Huang et al. 2007). Binding of SHC1 to EGFRvIII cancer mutant has not been tested but SHC1 is assumed to bind EGFRvIII in the same way it binds wild-type EGFR.
9. Dissociation of phosphorylated PLC-gamma 1 from p-EGFRvIII mutant: p-5Y-EGFRvIII:p-Y771,Y783,Y1254-PLCG1 [plasma membrane] => p-4Y-PLCG1 [plasma membrane] + p-5Y-EGFRvIII mutant dimer [plasma membrane]
   rate = k_forcat_reaction_5637800 * species_5637706
   Reactome R-HSA-5637800, DOID:162, PMID 17372273, PMID 10579907
   Once phosphorylated, PLC-gamma 1 is expected to dissociate from phosphorylated EGFRvIII cancer mutant and induce downstream signaling in the same way it does when activated by the wild-type EGFR. However, except for the phosphorylation of PLCG1 binding site in EGFRvIII (Grandal et al. 2007), other events involved in activation of PLCG1 signaling have not been studied in cells expressing EGFRvIII.
10. Spontaneous dimerization of ligand-responsive EGFR mutants: 2 Ligand-responsive EGFR mutants:HSP90:CDC37 [plasma membrane] => Ligand-responsive EGFR mutants dimer [plasma membrane]
   rate = k_forcat_reaction_1220614 * species_1218825^2
   Reactome R-HSA-1220614, DOID:162, PMID 16777603, PMID 16187797, PMID 17349580, PMID 19560417
   EGFR ligand-responsive mutants dimerize spontaneously, without ligand binding, although ligand binding ability is preserved. This was experimentally demonstrated for EFGR L858R mutant and is presumed to happen in other constitutively active EGFR kinase domain mutants and EGFR extracellular domain point mutants.
11. Phosphorylation of PLC-gamma 1 by p-EGFRvIII mutant: 4 ATP [cytosol] + p-5Y-EGFRvIII:PLCG1 [plasma membrane] => 4 ADP [cytosol] + p-5Y-EGFRvIII:p-Y771,Y783,Y1254-PLCG1 [plasma membrane]
   catalyst: p-5Y-EGFRvIII:PLCG1 [plasma membrane]
   rate = species_5637698 * 1 * k_forcat_reaction_5637795 * (speciesreference_5637795_input_113592 / k_reaction_5637795_species_113592)^4 * (speciesreference_5637795_input_5637698 / k_reaction_5637795_species_5637698)^1 / ((1 + speciesreference_5637795_input_113592 / k_reaction_5637795_species_113592 + (speciesreference_5637795_input_113592 / k_reaction_5637795_species_113592)^2 + (speciesreference_5637795_input_113592 / k_reaction_5637795_species_113592)^3 + (speciesreference_5637795_input_113592 / k_reaction_5637795_species_113592)^4) * (1 + speciesreference_5637795_input_5637698 / k_reaction_5637795_species_5637698))
   Reactome R-HSA-5637795, GO:0004713, EC 2.7.10.2, DOID:162, PMID 2472219, PMID 1689311
   Once recruited, PLC-gamma 1 is assumed to be phosphorylated by EGFRvIII cancer mutant in the same way it is phosphorylated by the wild-type EGFR (Meisenhelder et al. 1989, Wahl et al. 1990).
12. Phosphorylation of SHC1 by ligand-responsive p-6Y-EGFR mutants: 2 ATP [cytosol] + Ligand-responsive p-6Y-EGFR mutants:SHC1 [plasma membrane] => 2 ADP [cytosol] + Ligand-responsive p-6Y-EGFR mutants:p-Y349,350-SHC1 [plasma membrane]
   catalyst: Ligand-responsive p-6Y-EGFR mutants:SHC1 [plasma membrane]
   rate = species_1225858 * 1 * k_forcat_reaction_1225952 * (speciesreference_1225952_input_113592 / k_reaction_1225952_species_113592)^2 * (speciesreference_1225952_input_1225858 / k_reaction_1225952_species_1225858)^1 / ((1 + speciesreference_1225952_input_113592 / k_reaction_1225952_species_113592 + (speciesreference_1225952_input_113592 / k_reaction_1225952_species_113592)^2) * (1 + speciesreference_1225952_input_1225858 / k_reaction_1225952_species_1225858))
   Reactome R-HSA-1225952, GO:0004713, EC 2.7.10.2, DOID:162, PMID 16187797
   Constitutive phosphorylation of SHC1 was directly demonstrated in cells expressing EGFR L858R mutant (Greulich et al. 2005). Other EGFR cancer mutants were not directly tested for their ability to phosphorylate SHC1, but are assumed to interact with SHC1 in the same way as the wild-type EGFR protein.
13. SOS-mediated nucleotide exchange of RAS (mediated by GRB2:SOS1 in complex with phosphorylated SHC1 and p-EGFRvIII): p21 RAS:GDP [plasma membrane] + GTP [cytosol] => p21 RAS:GTP [plasma membrane] + GDP [cytosol]
   catalyst: p-5Y-EGFRvIII:p-Y349,Y350-SHC1:GRB2:SOS1 [plasma membrane]
   rate = species_5637704 * 1 * k_forcat_reaction_5637808 * (speciesreference_5637808_input_109796 / k_reaction_5637808_species_109796)^1 * (speciesreference_5637808_input_29438 / k_reaction_5637808_species_29438)^1 / ((1 + speciesreference_5637808_input_109796 / k_reaction_5637808_species_109796) * (1 + speciesreference_5637808_input_29438 / k_reaction_5637808_species_29438))
   Reactome R-HSA-5637808, GO:0005085, DOID:162, PMID 8530489
   SOS1 is the guanine nucleotide exchange factor (GEF) for RAS. SOS1, recruited by GRB2 bound to p-SHC1:p-EGFRvIII mutant, is assumed to activate RAS nucleotide exchange from the inactive form (bound to GDP) to an active form (bound to GTP). Although this reaction has not been shown to occur directly for EGFRvIII cancer mutant, activation of RAF/MAP kinase cascade has been demonstrated in cells expressing EGFRvIII (Montgomery et al. 1995).
14. Binding of ligand-responsive EGFR mutants to chaperoning proteins HSP90 and CDC37: 2 CDC37 [cytosol] + Ligand-responsive EGFR mutants [plasma membrane] + 2 HSP90 [cytosol] => Ligand-responsive EGFR mutants:HSP90:CDC37 [plasma membrane]
   rate = k_forcat_reaction_1218833 * species_1225828^2 * species_1182966 * species_1221657^2
   Reactome R-HSA-1218833, DOID:162, PMID 16024644, PMID 16849543, PMID 14718169
   EGFR kinase domain mutants need continuous association with HSP90 chaperone protein for proper functioning. CDC37 is a co-chaperone of HSP90 that acts as a scaffold and regulator of interaction between HSP90 and its protein kinase clients. CDC37 binds a protein kinase through its N-terminal domain and HSP90 through its C-terminal domain, arresting ATP-ase activity of HSP90 and enabling the loading of a client kinase. CDC37 is frequently over-expressed in cancers involving mutant kinases and acts as an oncogene (reviewed by Gray Jr. et al. 2008). Association of EGFR extracellular domain point mutants with HSP90 chaperone has not been tested.
15. Conversion of PIP2 to PIP3 by PI3K bound to phosphorylated EGFRvIII: ATP [cytosol] + PI(4,5)P2 [plasma membrane] => PI(3,4,5)P3 [plasma membrane] + ADP [cytosol]
   catalyst: p-5Y-EGFRvIII:GRB2:GAB1:PI3K [plasma membrane]
   rate = species_5637693 * 1 * k_forcat_reaction_5637801 * (speciesreference_5637801_input_113592 / k_reaction_5637801_species_113592)^1 * (speciesreference_5637801_input_179856 / k_reaction_5637801_species_179856)^1 / ((1 + speciesreference_5637801_input_113592 / k_reaction_5637801_species_113592) * (1 + speciesreference_5637801_input_179856 / k_reaction_5637801_species_179856))
   Reactome R-HSA-5637801, GO:0046934, EC 2.7.1.153, DOID:162, PMID 12944901, PMID 15077177
   The kinase activity of PI3K mediates the phosphorylation of PIP2 to form PIP3. It is assumed that EGFRvIII cancer mutant induces PI3K/AKT signaling in a manner similar to wild-type EGFR. Accordingly, activation of PI3K/AKT signaling cascade has been demonstrated in cells expressing EGFRvIII (Lammering et al. 2003, Li et al. 2004)
16. Binding of GRB2:GAB1 complex to ligand-responsive p-6Y-EGFR mutants: GRB2:GAB1 [cytosol] + Ligand-responsive p-6Y-EGFR mutant dimers [plasma membrane] => Ligand-responsive p-6Y-EGFR mutants:GRB2:GAB1 [plasma membrane]
   rate = k_forcat_reaction_1226016 * species_179849 * species_1181062
   Reactome R-HSA-1226016, DOID:162, PMID 15284455, PMID 16187797, PMID 17177598, PMID 16953218, PMID 15118073, PMID 16849543
   Direct binding of GRB2:GAB1 complex to phosphorylated homodimers of EGFR cancer mutants has not been tested. This complex is recruted to EGFR via GRB2 binding to phosphorylated tyrosine residues Y1068 and Y1086 (corresponding to Y1092 and Y1110, respectively, when counting from the first amino acid of the EGFR precursor, prior to cleavage of the 24-amino acid signal peptide at the N-terminus). Phosphorylation of Y1068 (i.e. Y1092) has been directly demonstrated in the following EGFR cancer mutants: EGFR L858R mutant (Sordella et al. 2004, Lynch et al. 2004, Greulich et al. 2005, Yang et al. 2006, Choi et al. 2007); EGFR G719S mutant (Greulich et al. 2005, Choi et al. 2007); EGFR L747_P753insS mutant (Sordella et al. 2004, Lynch et al. 2004, Choi et al. 2007); EGFR L747_A750delinsP (Greulic
17. Phosphorylation of SHC1 by p-5Y-EGFRvIII: 2 ATP [cytosol] + p-5Y-EGFRvIII:SHC1 [plasma membrane] => p-5Y-EGFRvIII:p-Y349,Y350-SHC1 [plasma membrane] + 2 ADP [cytosol]
   catalyst: p-5Y-EGFRvIII:SHC1 [plasma membrane]
   rate = species_5637701 * 1 * k_forcat_reaction_5637796 * (speciesreference_5637796_input_113592 / k_reaction_5637796_species_113592)^2 * (speciesreference_5637796_input_5637701 / k_reaction_5637796_species_5637701)^1 / ((1 + speciesreference_5637796_input_113592 / k_reaction_5637796_species_113592 + (speciesreference_5637796_input_113592 / k_reaction_5637796_species_113592)^2) * (1 + speciesreference_5637796_input_5637701 / k_reaction_5637796_species_5637701))
   Reactome R-HSA-5637796, GO:0004713, EC 2.7.10.2, DOID:162, PMID 8036006, PMID 7535773
   EGFRvIII cancer mutant was not directly tested for its ability to phosphorylate SHC1, but is assumed to interact with SHC1 in the same way as the wild-type EGFR protein (Soler et al. 1994, VanderKuur et al. 1995).
18. PLCG1 binds to ligand-responsive p-6Y-EGFR mutants: PLCG1 [plasma membrane] + Ligand-responsive p-6Y-EGFR mutant dimers [plasma membrane] => Ligand-responsive p-6Y-EGFR mutants:PLCG1 [plasma membrane]
   rate = k_forcat_reaction_1247841 * species_167682 * species_1181062
   Reactome R-HSA-1247841, DOID:162, PMID 15284455, PMID 17712310, PMID 16953218, PMID 16187797, PMID 17177598
   Tyrosine residue Y992 (corresponding to Y1016 when counting from the first amino acid of the EGFR precursor, prior to cleavage of the 24-amino acid signal peptide at the N-terminus), a docking site for PLC-gamma 1 (PLCG1), is phosphorylated in EGFR cancer mutants and expected to recruit PLC-gamma 1 in the same way as the wild-type EGFR receptor. Phosphorylation of Y992 (corresponding to Y1016 when counting from the first amino acid of the EGFR precursor, prior to cleavage of the 24-amino acid signal peptide at the N-terminus) has been directly demonstrated for the following EGFR cancer mutants: EGFR L858R mutant (Sordella et al. 2004, Choi et al. 2007); EGFR G719S mutant (Choi et al. 2007); EGFR L747_P753delinsS mutant (Sordella et al. 2004, Choi et ak, 2007); EGFR L861Q mutant (Choi et al
19. Trans-autophosphorylation of EGFRvIII mutant dimers: 10 ATP [cytosol] + EGFRvIII mutant dimer [plasma membrane] => 10 ADP [cytosol] + p-5Y-EGFRvIII mutant dimer [plasma membrane]
   catalyst: EGFRvIII mutant dimer [plasma membrane]
   rate = species_1248010 * 1 * k_forcat_reaction_1248655 * (speciesreference_1248655_input_113592 / k_reaction_1248655_species_113592)^10 * (speciesreference_1248655_input_1248010 / k_reaction_1248655_species_1248010)^1 / ((1 + speciesreference_1248655_input_113592 / k_reaction_1248655_species_113592 + (speciesreference_1248655_input_113592 / k_reaction_1248655_species_113592)^2 + (speciesreference_1248655_input_113592 / k_reaction_1248655_species_113592)^3 + (speciesreference_1248655_input_113592 / k_reaction_1248655_species_113592)^4 + (speciesreference_1248655_input_113592 / k_reaction_1248655_species_113592)^5 + (speciesreference_1248655_input_113592 / k_reaction_1248655_species_113592)^6 + (speciesreference_1248655_input_113592 / k_reaction_1248655_species_113592)^7 + (speciesreference_1248655_input_113592 / k_reaction_1248655_species_113592)^8 + (speciesreference_1248655_input_113592 / k_reaction_1248655_species_113592)^9 + (speciesreference_1248655_input_113592 / k_reaction_1248655_species_113592)^10) * (1 + speciesreference_1248655_input_1248010 / k_reaction_1248655_species_1248010))
   Reactome R-HSA-1248655, GO:0004713, EC 2.7.10.2, DOID:162, PMID 16969069, PMID 17646646
   Upon dimerization, EGFRvIII mutants trans-autophosphorylate on tyrosine residues Y1016 i.e. Y992 in the mature protein, Y1092 i.e. Y1068 in the mature protein, Y1110 i.e. Y0186 in the mature protein, Y1172 i.e. Y1148 in the mature protein and Y1197 i.e. Y1173 in the mature protein, while the tyrosine residue Y1069 i.e. Y1045 in the mature protein, a docking site for CBL, remains either unphosphorylated or hypophosphorylated, allowing EGFRvIII to activate downstream signaling cascades while escaping downregulation.
20. Binding of GRB2:SOS1 complex to phosphorylated EGFRvIII: GRB2-1:SOS1 [cytosol] + p-5Y-EGFRvIII mutant dimer [plasma membrane] => p-5Y-EGFRvIII:GRB2:SOS1 [plasma membrane]
   rate = k_forcat_reaction_5637770 * species_109797 * species_1248654
   Reactome R-HSA-5637770, DOID:162, PMID 17646646
   Direct binding of GRB2:SOS1 complex to phosphorylated homodimers of EGFRvIII cancer mutant has not been tested. GRB2 binds to phosphorylated tyrosine residues Y1068 and Y1086 (corresponding to Y1092 and Y1110, respectively, when counting from the first amino acid of the EGFR precursor, prior to cleavage of the 24-amino acid signal peptide at the N-terminus). Phosphorylation of Y1068 (i.e. Y1092) has been directly demonstrated in EGFRvIII mutant (Huang et al. 2007).
21. Phosphorylation of PLCG1 by ligand-responsive p-6Y-EGFR mutants: Ligand-responsive p-6Y-EGFR mutants:PLCG1 [plasma membrane] + 4 ATP [cytosol] => Ligand-responsive p-6Y-EGFR mutants:p-Y472,771,783,1254-PLCG1 [plasma membrane] + 4 ADP [cytosol]
   catalyst: Ligand-responsive p-6Y-EGFR mutants:PLCG1 [plasma membrane]
   rate = species_1247845 * 1 * k_forcat_reaction_1247844 * (speciesreference_1247844_input_1247845 / k_reaction_1247844_species_1247845)^1 * (speciesreference_1247844_input_113592 / k_reaction_1247844_species_113592)^4 / ((1 + speciesreference_1247844_input_1247845 / k_reaction_1247844_species_1247845) * (1 + speciesreference_1247844_input_113592 / k_reaction_1247844_species_113592 + (speciesreference_1247844_input_113592 / k_reaction_1247844_species_113592)^2 + (speciesreference_1247844_input_113592 / k_reaction_1247844_species_113592)^3 + (speciesreference_1247844_input_113592 / k_reaction_1247844_species_113592)^4))
   Reactome R-HSA-1247844, GO:0004713, EC 2.7.10.2, DOID:162, PMID 2472219, PMID 1689311
   Once recruited, PLC-gamma 1 is assumed to be phosphorylated by EGFR cancer mutants in the same way it is phosphorylated by the wild-type EGFR.
22. Dissociation of phosphorylated PLCG1 from ligand-responsive p-6Y-EGFR mutants: Ligand-responsive p-6Y-EGFR mutants:p-Y472,771,783,1254-PLCG1 [plasma membrane] => p-4Y-PLCG1 [plasma membrane] + Ligand-responsive p-6Y-EGFR mutant dimers [plasma membrane]
   rate = k_forcat_reaction_1247842 * species_1247846
   Reactome R-HSA-1247842, DOID:162, PMID 15284455
   Once phosphorylated, PLC-gamma 1 is expected to dissociate from phosphorylated EGFR cancer mutants and induce downstream signaling in the same way it does when activated by the wild-type EGFR. However, except for the phosphorylation of PLCG1 binding site in EGFR cancer mutants, other events involved in activation of PLCG1 signaling have not been studied in cells expressing EGFR cancer mutants.
23. Inefficient ubiquitination of ligand-responsive p-6Y-EGFR mutants by p-Y371-CBL: 2 Ub [cytosol] + Ligand-responsive p-6Y-EGFR mutants:p-Y371-CBL [plasma membrane] => (nothing)
   catalyst: Ligand-responsive p-6Y-EGFR mutants:p-Y371-CBL [plasma membrane]
   inhibitor: Ligand-responsive p-6Y-EGFR mutants:CBL [plasma membrane]
   rate = species_1225857 * k_inhibitor_modifierspeciesreference_1225956_negativeregulator_1225855 / (k_inhibitor_modifierspeciesreference_1225956_negativeregulator_1225855 + species_1225855) * k_forcat_reaction_1225956 * (speciesreference_1225956_input_113595 / k_reaction_1225956_species_113595)^2 * (speciesreference_1225956_input_1225857 / k_reaction_1225956_species_1225857)^1 / ((1 + speciesreference_1225956_input_113595 / k_reaction_1225956_species_113595 + (speciesreference_1225956_input_113595 / k_reaction_1225956_species_113595)^2) * (1 + speciesreference_1225956_input_1225857 / k_reaction_1225956_species_1225857))
   Reactome R-HSA-1225956, GO:0061630, DOID:162, PMID 17699773, PMID 16849543
   Phosphorylated CBL does not ubiquitinate EGFR kinase domain mutants efficiently, which enables mutant proteins to escape degradation. There are indications that phosphorylated CBL shows decreased affinity for EGFR kinase domain mutants compared to wild-type EGFR proteins, and quickly dissociates, before ubiquitination is completed. This decreased affinity may be due to altered structure of EGFR kinase domain mutants or to the presence of the chaperone protein HSP90 in complex with the mutant protein. Weaker afinity for phosphorylated CBL was directly demonstrated for EGFR L858R mutant (Yang et al. 2006), and poor ubiquitination inspite of CBL binding was shown for EGFR L858R and EGFR E746_A750del mutants (Yang et al. 2006, Padron et al. 2007). Association of HSP90 with active dimers of pho
24. Phosphorylated SHC1 in complex with p-5Y-EGFRvIII recruits GRB2:SOS1 complex: p-5Y-EGFRvIII:p-Y349,Y350-SHC1 [plasma membrane] + GRB2-1:SOS1 [cytosol] => p-5Y-EGFRvIII:p-Y349,Y350-SHC1:GRB2:SOS1 [plasma membrane]
   rate = k_forcat_reaction_5637798 * species_5637703 * species_109797
   Reactome R-HSA-5637798, DOID:162, PMID 8493579
   Recruitment of GRB2:SOS1 complex by SHC1 bound to phosphorylated dimers of EGFRvIII cancer mutant has not been directly tested, but is assumed to happen in the same way it happens with the SHC1 bound to the phosphorylated homodimer of wild-type EGFR (Chardin et al. 1993).
25. Binding of EGF to ligand-responsive EGFR mutants: EGF [extracellular region] + Ligand-responsive EGFR mutants:HSP90:CDC37 [plasma membrane] => EGF:Ligand-responsive EGFR mutants:HSP90:CDC37 [plasma membrane]
   rate = k_forcat_reaction_1220612 * species_179863 * species_1218825
   Reactome R-HSA-1220612, DOID:162, PMID 16187797, PMID 17177598
   Ligand-responsive EGFR mutants are able to bind EGF and exhibit increased activity in the presence of EGF.
26. SOS-mediated nucleotide exchange of RAS (mediated by GRB2:SOS1 in complex with phosphorylated SHC1 and ligand-responsive p-6Y-EGFR mutants): p21 RAS:GDP [plasma membrane] + GTP [cytosol] => p21 RAS:GTP [plasma membrane] + GDP [cytosol]
   catalyst: Ligand responsive p-6Y-EGFR mutants:p-Y349,350-SHC1:GRB2:SOS1 [plasma membrane]
   rate = species_1225856 * 1 * k_forcat_reaction_1225957 * (speciesreference_1225957_input_109796 / k_reaction_1225957_species_109796)^1 * (speciesreference_1225957_input_29438 / k_reaction_1225957_species_29438)^1 / ((1 + speciesreference_1225957_input_109796 / k_reaction_1225957_species_109796) * (1 + speciesreference_1225957_input_29438 / k_reaction_1225957_species_29438))
   Reactome R-HSA-1225957, GO:0005085, DOID:162, PMID 15284455, PMID 16024644, PMID 15118125
   SOS1 is the guanine nucleotide exchange factor (GEF) for RAS. SOS1, recruited by GRB2 bound to p-SHC1:p-EGFR mutants, is assumed to activate RAS nucleotide exchange from the inactive form (bound to GDP) to an active form (bound to GTP). Although this reaction has not been shown to occur directly for EGFR cancer mutants, activation of RAF/MAP kinase cascade, through detection of phosphorylated ERK1/2, has been demonstrated in cells expressing EGFR L858R mutant (Sordella et al. 2004, Paez et al. 2004, Shimamura et al. 2005), EGFR E746_A750 mutant (Sordella et al. 2004, Shimamura et al. 2005), EGFR L747_P753delinS mutant (Sordella et al. 2004), and EGFR E746_A750del;T790M double mutant (Shimamura et al. 2005).
27. Binding of GRB2:GAB1 complex to p-EGFRvIII mutant: GRB2:GAB1 [cytosol] + p-5Y-EGFRvIII mutant dimer [plasma membrane] => p-5Y-EGFRvIII:GRB2:GAB1 [plasma membrane]
   rate = k_forcat_reaction_5637764 * species_179849 * species_1248654
   Reactome R-HSA-5637764, DOID:162, PMID 17646646
   Direct binding of the GRB2:GAB1 complex to phosphorylated homodimers of EGFRvIII cancer mutant has not been tested. This complex is recruted to EGFR via GRB2 binding to phosphorylated tyrosine residues Y1068 and Y1086 (corresponding to Y1092 and Y1110, respectively, when counting from the first amino acid of the EGFR precursor, prior to cleavage of the 24-amino acid signal peptide at the N-terminus). Phosphorylation of Y1068 (i.e. Y1092) has been directly demonstrated in EGFRvIII mutant (Huang et al. 2007).
28. HSP90 is inactivated by binding to benzaquinoid ansamycins: 2 Benzoquinoid ansamycins [cytosol] + HSP90 [cytosol] => HSP90:Benzoquinoid ansamycins [cytosol]
   rate = k_forcat_reaction_1218824 * species_1217511^2 * species_1221657
   Reactome R-HSA-1218824, DOID:162, PMID 9108479
   Benzoquinoid ansamycins (geldanamycin, herbimycin, and geldanamycin derivatives 17-AAG, 17-DMAG and IPI-504) are antitumor antibiotics that inactivate HSP90 by binding to its substrate-binding pocket.